Reaction: 4-(N-(S-cysteinylglycylacetyl)amino) phenylarsonous acid + H2O = 4-(N-(S-cysteinylacetyl)amino)phenylarsonous acid + glycine
Mass and charge balanced.
Compounds:
- 4-(N-(S-cysteinylglycylacetyl)amino) phenylarsonous acid (MNXM1132888; metacycM:CPD-24391), C13H18AsN3O6S, charge 0, SMILES [NH3+][C@@H](CSCC(=O)NC1=CC=C([As](O)O)C=C1)C(=O)NCC(=O)[O-]
- H2O (WATER; mnx:WATER), H2O, charge 0, SMILES [H]O[H]
- 4-(N-(S-cysteinylacetyl)amino)phenylarsonous acid (MNXM1132889; metacycM:CPD-24392), C11H15AsN2O5S, charge 0, SMILES [NH3+][C@@H](CSCC(=O)NC1=CC=C([As](O)O)C=C1)C(=O)[O-]
- glycine (MNXM29; chebi:57305), C2H5NO2, charge 0, SMILES [NH3+]CC(=O)[O-]

The same reaction in each source database:
- MetaCyc: 4-(N-(S-cysteinylglycylacetyl)amino) phenylarsonous acid + H2O => 4-(N-(S-cysteinylacetyl)amino)phenylarsonous acid + glycine

Names: cytosol non-specific dipeptidase
EC numbers: 3.4.13.18 (cytosol non-specific dipeptidase)
Source identifiers: MetaCyc RXN-22400
MetaNetX MNXR193882
